Relations of Homo sapiens PKD1 in PhosphoSitePlus, through Pathway Commons

PKD1 has its phosphorylation controlled by PRKACA [PMID 10362514, 17980165]; PRKX [PMID 17980165]; SRC [PMID 10362514, 21126580].